4-oxalcitromalate (cpd16738) in ModelSEED biochemistry

formula C7H5O8, charge -3, mass 217.0

BiGG oca

Formed in:
- H2O + 4-Carboxy-2-hydroxyhexa-2,4-dienedioate <=> 4-oxalcitromalate (rxn12708, EC 4.2.1.80)
Consumed in:
- 4-oxalcitromalate <=> Pyruvate + Oxaloacetate (rxn12707, EC 4.1.3.17)